MNXR116826: diacylglycerol diphosphate phosphatase

Reaction: a phosphatidate (MNXM1107831) + H(+) (MNXM1) + phosphate (MNXM9) = a 1,2-diacyl-sn-glycerol 3-diphosphate (MNXM733513) + H2O (WATER)
Mass and charge balanced.
EC numbers: 3.6.1.75 (diacylglycerol diphosphate phosphatase)

The same reaction in each source database:
- MetaCyc RXN-11277: a 1,2-diacyl-sn-glycerol 3-diphosphate + H2O => a phosphatidate + phosphate + H+
